# OR2T34
Organism: Homo sapiens
Identifier: Q8NGX1
Protein name: Olfactory receptor 2T34

Regulation collected from pathway and interaction resources:
- FOXP3 (Forkhead box protein P3) regulates transcription of OR2T34 [HTRIdb; PMID 20554955]

Intercellular roles and location: cell surface, extracellular, plasma membrane, plasma membrane transmembrane, receptor, transmembrane